microRNA: hsa-miR-3191-3p
Species: Homo sapiens
Database: miRTarBase
Content: experimentally tested microRNA to target interactions; genes are those of the organism named

Weak evidence from HITS-CLIP, PMID 19536157 (2):
- CALU (calumenin)
- DNAJC30 (DnaJ heat shock protein family (Hsp40) member C30)

Weak evidence from HITS-CLIP, PMID 23313552 (5):
PPP1R10 ZBTB46 CYBRD1 TBC1D13 TBPL1

Weak evidence from HITS-CLIP, PMID 23824327 (5):
- CFAP263 (cilia and flagella associated protein 263)
- MYO1H (myosin IH)
- TLX1 (T cell leukemia homeobox 1)
- TBX2 (T-box transcription factor 2)
- TMED4 (transmembrane p24 trafficking protein 4)

Weak evidence from PAR-CLIP, PMID 20371350 (1):
CDCP1

Weak evidence from PAR-CLIP, PMID 21572407 (1):
VAT1

Weak evidence from PAR-CLIP, PMID 23446348 (3):
- GIGYF1 (GRB10 interacting GYF protein 1)
- SLC25A37 (solute carrier family 25 member 37)
- PPP1R9B (protein phosphatase 1 regulatory subunit 9B)

Weak evidence from PAR-CLIP, PMID 23592263 (31):
B3GALNT2, KLHDC3, SIN3B, PEDS1, REXO1, CLCN7, PIEZO1, UBE2V1, MID1IP1, FIBCD1, HOXB8, MEX3A, KHSRP, MKNK2, SLC9A3, FN3K, PEDS1-UBE2V1, DLGAP3, BLCAP, TRAF3, FBXL8, RAB11B, GPATCH3, PLXND1, BICRA,
GPRC5A, ARHGAP39, SRCIN1, GCK, BCL7B, LDB1

Weak evidence from PAR-CLIP, PMID 26701625 (20):
- CLDN4 (claudin 4)
- CTDP1 (CTD phosphatase 1)
- DAB2IP (DAB2 interacting protein)
- ESYT1 (extended synaptotagmin 1)
- HCN2 (hyperpolarization activated cyclic nucleotide gated potassium and sodium channel 2)
- HLA-C (major histocompatibility complex, class I, C)
- HOXA7 (homeobox A7)
- HSP90AB1 (heat shock protein 90 alpha family class B member 1)
- JADE2 (jade family PHD finger 2)
- LARP1 (La ribonucleoprotein 1, translational regulator)
- MARCKSL1 (MARCKS like 1)
- MSN (moesin)
- PGAM1 (phosphoglycerate mutase 1)
- PKM (pyruvate kinase M1/2)
- POLR2F (RNA polymerase II, I and III subunit F)
- SBF1 (SET binding factor 1)
- SEPTIN9 (septin 9)
- TCF3 (transcription factor 3)
- ZBTB37 (zinc finger and BTB domain containing 37)
- ZNF516 (zinc finger protein 516)

Weak evidence from PAR-CLIP, PMID 27292025 (4):
- TPP1 (tripeptidyl peptidase 1)
- PNPLA7 (patatin like domain 7, lysophospholipase)
- SESN1 (sestrin 1)
- RNF126 (ring finger protein 126)
